mitogen-activated protein kinase kinase (EC 2.7.12.2): catalytic mechanism

mitogen-activated protein (MAP) kinase kinase is a member of the protein kinase superfamily and is a Ser/Thr type kinase. It catalyses the concomitant phosphorylation of a threonine and a tyrosine residue in a Thr-Glu-Tyr sequence located in MAP kinases. It also acts on serine residues.
Reference protein: Dual specificity mitogen-activated protein kinase kinase 2, MAP2K2 (P36507) of Homo sapiens (Human)
Reaction: L-serine residue (CHEBI:29999) + ATP(4-) (CHEBI:30616) => ADP(3-) (CHEBI:456216) + hydron (CHEBI:15378) + O-phospho-L-serine(2-) residue (CHEBI:83421)

Mechanism proposal 1 (rating 3 of 3): The serine residue of the protein substrate attacks the terminal, pentavalent phosphorous of ATP. Asp194 abstracts a proton from the phospho-serine residue. Asp194 relays the proton to ADP, regenerating the active site.
Step 1. The serine residue (which is not deprotonated prior to the attack) of the protein substrate attacks the terminal, pentavalent phosphorous of ATP. The transition state is mainly dissociative in character.
Step 2. Asp194 abstracts a proton from the phospho-serine residue.
Step 3. Asp194 relays the proton to ADP, regenerating the active site.
Chemical components: overall product formed, bimolecular nucleophilic substitution, native state of enzyme regenerated, proton relay, overall reactant used, intermediate formation, proton transfer
References: Structures of human MAP kinase kinase 1 (MEK1) and MEK2 describe novel noncompetitive kinase inhibition (PMID:15543157); Negative Regulation of MAPKK by Phosphorylation of a Conserved Serine Residue Equivalent to Ser212 of MEK1 (PMID:12506122); 2.2 Å refined crystal structure of the catalytic subunit of cAMP-dependent protein kinase complexed with MnATP and a peptide inhibitor (PMID:15299527); Activation of Oxygen Nucleophiles in Enzyme Catalysis (PMID:16895326); Protein kinases 6. The eukaryotic protein kinase superfamily: kinase (catalytic) domain structure and classification. (PMID:7768349); Kinetic and Catalytic Mechanisms of Protein Kinases (PMID:11749373)

Catalytic residues:
- Asp194 (Asp194 in PDB 1s9i chain A, CATH 1.10.510.10): hydrogen bond acceptor, hydrogen bond donor, proton acceptor, proton donor
- Asp221 (Asp221 in PDB 1s9i chain A, CATH 1.10.510.10): attractive charge-charge interaction, electrostatic stabiliser, steric role
